Martinez-Guimera2017 - Generic negative feedforward circuit (Model 5) (BioModels MODEL1710260004)

Martinez-Guimera2017 - Generic negative feedforward circuit (Model 5)

This model is described in the article:

Martinez Guimera A, Welsh CM, Proctor CJ, McArdle A, Shanley DP.
Mech. Ageing Dev. 2017 Nov; :

Abstract:

The ability of reactive oxygen species (ROS) to cause molecular damage has meant that chronic oxidative stress has been mostly studied from the point of view of being a source of toxicity to the cell. However, the known duality of ROS molecules as both damaging agents and cellular redox signals implies another perspective in the study of sustained oxidative stress. This is a perspective of studying oxidative stress as a constitutive signal within the cell. In this work, we adopt a theoretical perspective as an exploratory and explanatory approach to examine how chronic oxidative stress can interfere with signal processing by redox signalling pathways in the cell. We report that constitutive signals can give rise to a 'molecular habituation' effect that can prime for a gradual loss of biological function. This is because a constitutive signal in the environment has the potential to reduce the responsiveness of a signalling pathway through the prolonged activation of negative regulators. Additionally, we demonstrate how this phenomenon is likely to occur in different signalling pathways exposed to persistent signals and furthermore at different levels of biological organisation.

This model is hosted on BioModels Database and identified by: MODEL1710260004.

To cite BioModels Database, please use: Chelliah V et al. BioModels: ten-year anniversary. Nucl. Acids Res. 2015, 43(Database issue):D542-8.

To the extent possible under law, all copyright and related or neighbouring rights to this encoded model have been dedicated to the public domain worldwide. Please refer to CC0 Public Domain Dedication for more information.
Publication: 'Molecular habituation' as a potential mechanism of gradual homeostatic loss with age. | Martinez Guimera A, Welsh CM, Proctor CJ, McArdle A, Shanley DP | Mechanisms of ageing and development , 1/ 2018 , Volume 169 , pages: 53-62 , PubMed ID: 29146308 | Institute for Cell and Molecular Biosciences (ICaMB), Ageing Research Laboratories, Campus for Ageing and Vitality, Newcastle University, Newcastle Upon Tyne, NE4 5PL,United Kingdom; MRC/Arthritis Research UK Centre for Musculoskeletal Ageing (CIMA), United Kingdom. | The ability of reactive oxygen species (ROS) to cause molecular damage has meant that chronic oxidative stress has been mostly studied from the point of view of being a source of toxicity to the cell. However, the known duality of ROS molecules as both damaging agents and cellular redox signals implies another perspective in the study of sustained oxidative stress. This is a perspective of studying oxidative stress as a constitutive signal within the cell. In this work, we adopt a theoretical perspective as an exploratory and explanatory approach to examine how chronic oxidative stress can interfere with signal processing by redox signalling pathways in the cell. We report that constitutive signals can give rise to a 'molecular habituation' effect that can prime for a gradual loss of biological function. This is because a constitutive signal in the environment has the potential to reduce the responsiveness of a signalling pathway through the prolonged activation of negative regulators. Additionally, we demonstrate how this phenomenon is likely to occur in different signalling pathways exposed to persistent signals and furthermore at different levels of biological organisation.

Format: SBML (L2V4)

Annotations: is (1 statement); BioModels Database MODEL1710260004; hasProperty (1 statement); Mathematical Modelling Ontology Ordinary differential equation model